Pathway figure: Maladaptive plasticity in the brainstem is associated with increased expression of NMDA receptors on the neuronal membrane
Paper: The effects of physical exercise on inflammation-induced maladaptive neuroplasticity in post-traumatic headache. Fernando da Silva Fiorin, et al. Neuroscience. 2026 May 07;601(NA). PMC13136912, F1

Caption: Maladaptive plasticity in the brainstem is associated with increased expression of NMDA receptors on the neuronal membrane. NMDA receptors in the trigeminal ganglia are linked to TRPV1 activation and pain responses. 1) BDNF binds to TrkB receptors in the brainstem, leading to phosphorylation of NMDA receptors. 2) NMDA receptor activation results in a calcium influx into the postsynaptic neuron. 3) The amplification of NMDA receptor activity, driven by glutamate binding and phosphorylation, contributes to maladaptive plasticity. 4) Calcium signaling induces phosphorylation of TRPV1 channels, increasing sodium and calcium influx through these channels in trigeminal ganglion cells, thereby promoting nociception. 5) BK activates the PKC signaling pathway, leading to TRPV1 channels opening via phosphorylation and promoting gene transcription in the cell nucleus. BK, Bradykinin; BDNF, Brain-derived neurotrophic factor; TrkB, Tropomyosin receptor kinase B; NMDA, N-methyl-D-aspartate; TRPV1, Transient receptor potential vanilloid 1; GLU, Glutamate; PKC, Protein kinase C. Created in BioRender.com
